MNXR146150: Demand for Phytosphingosine-1-Phosphate,

Reaction: (4R)-hydroxysphinganine 1-phosphate [side 1] = (4R)-hydroxysphinganine 1-phosphate [side 2]
Mass and charge balanced. Transport between compartments.
Compounds:
- (4R)-hydroxysphinganine 1-phosphate (MNXM1104415; chebi:64795), C18H39NO6P, charge -1, SMILES CCCCCCCCCCCCCC[C@@H](O)[C@@H](O)[C@@H]([NH3+])COP(=O)([O-])[O-]

The same reaction in each source database:
- BiGG DM_phsph1p_c (Demand for Phytosphingosine-1-Phosphate,): Phytosphingosine-1-Phosphate [model boundary] = Phytosphingosine-1-Phosphate [cytosol]
- BiGG PSPH1Pter (Phytosphinganine 1 phosphate endoplasmic reticular transport): Phytosphingosine 1 phosphate C18H39NO6P [endoplasmic reticulum] = Phytosphingosine 1 phosphate C18H39NO6P [cytosol]
- ModelSEED rxn13390 (phytosphinganine 1-phosphate endoplasmic reticular transport; PSPH1Pter; phytosphinganine 1-phosphate transport): Phytosphingosine 1-phosphate [inside] = Phytosphingosine 1-phosphate [outside]
